Organism: Mus musculus

Ligands in cell-cell communication lists:
Adam17 (Disintegrin and metalloproteinase domain-containing protein 17): listed by CellTalkDB, LIANA mouse consensus; PMID 28104813
Tnf (Tumor necrosis factor): listed by CellTalkDB; PMID 29369823

Receptor: Rhbdf2
Protein name: Inactive rhomboid protein 2